UMP biosynthesis via de novo pathway in Thermoanaerobacter sp. (strain X514)

Class: Pyrimidine metabolism

Sub-pathway: (S)-dihydroorotate from bicarbonate
Step 1 of 3: Carbamoyl phosphate synthase large chain, gene carB (Teth514_0662), UniProt B0K4D7, EC 6.3.4.16, 6.3.5.5
  hydrogencarbonate + L-glutamine + 2 ATP + H2O = carbamoyl phosphate + L-glutamate + 2 ADP + phosphate + 2 H(+) [RHEA:18633]
  hydrogencarbonate + NH4(+) + 2 ATP = carbamoyl phosphate + 2 ADP + phosphate + 2 H(+) [RHEA:18029]
  Cofactors: Mg(2+), Mn(2+)
  Evidence for the pathway: by sequence model
Step 3 of 3: Dihydroorotase, gene pyrC (Teth514_1817), UniProt B0K2E8, EC 3.5.2.3
  (S)-dihydroorotate + H2O = N-carbamoyl-L-aspartate + H(+) [RHEA:24296]
  Cofactors: Zn(2+)
  Function: Catalyzes the reversible cyclization of carbamoyl aspartate to dihydroorotate.
  Evidence for the pathway: by sequence model

Sub-pathway: orotate from (S)-dihydroorotate (NAD(+) route)
Step 1 of 1: Dihydroorotate dehydrogenase B (NAD(+)), catalytic subunit, gene pyrD (Teth514_1814), UniProt B0K2E5, EC 1.3.1.14
  (S)-dihydroorotate + NAD(+) = orotate + NADH + H(+) [RHEA:13513]
  Cofactors: FMN
  Location: Cytoplasm
  Function: Catalyzes the conversion of dihydroorotate to orotate with NAD(+) as electron acceptor.

Sub-pathway: UMP from orotate
Step 1 of 2: Orotate phosphoribosyltransferase, gene pyrE (Teth514_1813), UniProt B0K2E4, EC 2.4.2.10
  orotidine 5'-phosphate + diphosphate = orotate + 5-phospho-alpha-D-ribose 1-diphosphate [RHEA:10380]
  Cofactors: Mg(2+)
  Evidence for the pathway: by sequence model
Step 2 of 2: Orotidine 5'-phosphate decarboxylase, gene pyrF (Teth514_1816), UniProt B0K2E7, EC 4.1.1.23
  orotidine 5'-phosphate + H(+) = UMP + CO2 [RHEA:11596]
  Evidence for the pathway: by sequence model
